IRF4 (interferon regulatory factor 4)
Homo sapiens, CollecTRI2

Regulator class: DNA-binding transcription factor
Content: signed links from curated resources and from text mining of abstracts (ExTRI2); counts in brackets are statements of an increase or a decrease

Activated targets (108):
- AICDA (activation induced cytidine deaminase): ExTRI2, GEREDB (2 up, 0 down); PMID 16919487, 26276871
- AIRE (autoimmune regulator): ExTRI2; PMID 27941786
- ALDH1A2 (aldehyde dehydrogenase 1 family member A2): ExTRI2, GOA (6 up, 0 down); PMID 30413670
- APOBEC3G (apolipoprotein B mRNA editing enzyme catalytic subunit 3G): ExTRI2, NTNU Curated (4 up, 0 down); PMID 21078663, 28509877
- BCAT2 (branched chain amino acid transaminase 2): ExTRI2 (2 up, 0 down); PMID 35713959
- C1QB (complement C1q B chain): ExTRI2; PMID 34915882
- CARD11 (caspase recruitment domain family member 11): ExTRI2; PMID 22698399
- CASP10 (caspase 10): ExTRI2; PMID 23541952
- CASP8 (caspase 8): ExTRI2; PMID 12566414
- CCL17 (C-C motif chemokine ligand 17): ExTRI2 (11 up, 0 down); PMID 33361391, 29622035, 34807993, 27525438, 29871928, 21114485, 26523868, 37860753
- CCL3 (C-C motif chemokine ligand 3): CytReg (2 up, 0 down); PMID 22698399
- CCL5 (C-C motif chemokine ligand 5): ExTRI2 (2 up, 0 down); PMID 21114485
- CCND2 (cyclin D2): ExTRI2; PMID 36182745, 25207815
- CCR7 (C-C motif chemokine receptor 7): ExTRI2 (2 up, 0 down); PMID 36450446, 22933627
- CD44 (CD44 molecule (IN blood group)): ExTRI2; PMID 37211291
- CDCA7L (cell division cycle associated 7 like): ExTRI2 (3 up, 0 down); PMID 27882933
- CDK1 (cyclin dependent kinase 1): ExTRI2; PMID 26746189
- CDK6 (cyclin dependent kinase 6): ExTRI2 (2 up, 0 down); PMID 23658517, 34775495
- CDKN1B (cyclin dependent kinase inhibitor 1B): ExTRI2, NTNU Curated (2 up, 0 down); PMID 21818355, 26781452
- CFLAR (CASP8 and FADD like apoptosis regulator): ExTRI2; PMID 25207815, 23541952
- CIB1 (calcium and integrin binding 1): ExTRI2; PMID 21818355
- CIITA (class II major histocompatibility complex transactivator): ExTRI2, NTNU Curated (7 up, 0 down); PMID 24204280, 15242870, 20580461
- CREB1 (cAMP responsive element binding protein 1): ExTRI2 (2 up, 0 down); PMID 23589561
- CTLA4 (cytotoxic T-lymphocyte associated protein 4): ExTRI2; PMID 28755520, 32859220, 30559442
- CX3CR1 (C-X3-C motif chemokine receptor 1): ExTRI2; PMID 33420357
- CXCL16 (C-X-C motif chemokine ligand 16): ExTRI2; PMID 34555644
- CXCL9 (C-X-C motif chemokine ligand 9): ExTRI2, CytReg, GEREDB (4 up, 0 down); PMID 15959530
- CXCR4 (C-X-C motif chemokine receptor 4): ExTRI2; PMID 18280186, 36450446
- DOCK9 (dedicator of cytokinesis 9): ExTRI2; PMID 35397366
- EBI3 (Epstein-Barr virus induced 3): ExTRI2; PMID 30117603
- FAIM (Fas apoptotic inhibitory molecule): ExTRI2 (3 up, 0 down); PMID 19843941
- FCER2 (Fc epsilon receptor II): ExTRI2, TRRUST, SIGNOR, DoRothEA_A (6 up, 0 down); PMID 11342629
- FKBP4 (FKBP prolyl isomerase 4): ExTRI2; PMID 32664235
- GP2 (glycoprotein 2): ExTRI2; PMID 37807915
- HDAC7 (histone deacetylase 7): ExTRI2 (2 up, 0 down); PMID 35091544
- HOTAIRM1 (HOXA transcript antisense RNA, myeloid-specific 1): ExTRI2 (2 up, 0 down); PMID 34929342
- ICOS (inducible T cell costimulator): ExTRI2; PMID 28320933, 30559442
- ID2 (inhibitor of DNA binding 2): ExTRI2 (2 up, 0 down); PMID 23980171, 32892353
- IFIT3 (interferon induced protein with tetratricopeptide repeats 3): ExTRI2, NTNU Curated (2 up, 0 down); PMID 23804715
- IFNB1 (interferon beta 1): CytReg; PMID 22698399
- IFNG (interferon gamma): ExTRI2, CytReg (4 up, 3 down); PMID 20674401, 21498517, 26095713, 27762344, 37211291, 24584090
- IGFBP1 (insulin like growth factor binding protein 1): ExTRI2; PMID 25584414
- IKZF1 (IKAROS family zinc finger 1): ExTRI2, NTNU Curated (3 up, 1 down); PMID 22535200, 33623139, 30659236, 26932576
- IL10 (interleukin 10): ExTRI2, CytReg (35 up, 1 down); PMID 22698399, 25870242, 21440248, 12374808, 18962896, 19592658, 28100679, 21378976 and 11 more
- IL12A (interleukin 12A): ExTRI2, CytReg (2 up, 0 down); PMID 19164128, 30117603
- IL13 (interleukin 13): CytReg; PMID 12374808
- IL15RA (interleukin 15 receptor subunit alpha): ExTRI2 (2 up, 0 down); PMID 12023365
- IL17A (interleukin 17A): ExTRI2, CytReg, GEREDB (19 up, 1 down); PMID 22983707, 19062315, 20697158, 21305677, 35064703, 37938462, 22464170, 25873314 and 12 more
- IL18 (interleukin 18): ExTRI2; PMID 34555644, 19693649
- IL1B (interleukin 1 beta): ExTRI2, CytReg (10 up, 1 down); PMID 18566416, 12676954, 10453013, 16439360, 11359842, 26078269, 23835343
- IL2 (interleukin 2): ExTRI2, CytReg (8 up, 0 down); PMID 21890374, 12374808
- IL21 (interleukin 21): ExTRI2, CytReg, GEREDB (9 up, 0 down); PMID 22983707, 19062315, 20697158, 33741391, 25873314, 21111405, 22370718, 26882474 and 2 more
- IL2RA (interleukin 2 receptor subunit alpha): ExTRI2; PMID 34880871
- IL2RB (interleukin 2 receptor subunit beta): ExTRI2 (3 up, 0 down); PMID 29564420
- IL33 (interleukin 33): ExTRI2 (4 up, 0 down); PMID 29540860, 24356538, 34561424
- IL4 (interleukin 4): ExTRI2, IntAct, SIGNOR, CytReg, GEREDB, Pavlidis2021 (27 up, 2 down); PMID 19592658, 11956291, 12374808, 21890374, 21957289, 26278622, 29626160, 28791349 and 3 more
- IL6 (interleukin 6): ExTRI2, GEREDB (5 up, 1 down); PMID 18535667, 34555644, 26095713, 20601597, 19693649, 28893954
- IL7R (interleukin 7 receptor): ExTRI2 (3 up, 0 down); PMID 28566276, 29564420
- IL9 (interleukin 9): ExTRI2, CytReg, NTNU Curated (14 up, 2 down); PMID 23913959, 20674401, 31776325, 28497800, 21498517, 29233972, 26078269, 20732634 and 4 more
- ISG15 (ISG15 ubiquitin like modifier): ExTRI2; PMID 12055236
- ITGA4 (integrin subunit alpha 4): ExTRI2; PMID 30659236
- ITGAM (integrin subunit alpha M): NTNU Curated; PMID 24362890
- ITGAX (integrin subunit alpha X): ExTRI2, GOA (3 up, 0 down); PMID 28338898
- ITGB7 (integrin subunit beta 7): ExTRI2; PMID 26728187
- KDM6B (lysine demethylase 6B): ExTRI2; PMID 27102442
- KITLG (KIT ligand): ExTRI2; PMID 32859220
- KLF2 (KLF transcription factor 2): ExTRI2; PMID 26728187
- KLF4 (KLF transcription factor 4): ExTRI2 (2 up, 0 down); PMID 28851732
- LIMD1 (LIM domain containing 1): ExTRI2; PMID 29464072, 25207815
- MIR155HG (MIR155 host gene): ExTRI2 (3 up, 0 down); PMID 21680528, 23804646, 30021904
- MITF (melanocyte inducing transcription factor): ExTRI2; PMID 29886459
- MKI67 (marker of proliferation Ki-67): ExTRI2; PMID 37211291
- MRGPRF (MAS related GPR family member F): ExTRI2; PMID 30907723
- MSC (musculin): ExTRI2; PMID 31101622
- MTOR (mechanistic target of rapamycin kinase): ExTRI2; PMID 28944344
- MYC (MYC proto-oncogene, bHLH transcription factor): ExTRI2 (16 up, 0 down); PMID 31972002, 33708218, 36182745, 23658517, 33654205, 18568025, 25359993, 25833963 and 12 more
- NFKB1 (nuclear factor kappa B subunit 1): ExTRI2; PMID 36009586
- NOTCH1 (notch receptor 1): ExTRI2; PMID 28849037
- PDCD1LG2 (programmed cell death 1 ligand 2): ExTRI2 (3 up, 0 down); PMID 32611724
- PDLIM7 (PDZ and LIM domain 7): ExTRI2; PMID 10799590
- PPARGC1A (PPARG coactivator 1 alpha): ExTRI2; PMID 24995979, 35690863
- PRDM1 (PR/SET domain 1): ExTRI2, GEREDB (21 up, 0 down); PMID 16919487, 20064451, 30907723, 21378976, 36917008, 23980171, 28930660, 34759017 and 11 more
- PRDM16 (PR/SET domain 16): ExTRI2; PMID 24995979
- PRL (prolactin): ExTRI2; PMID 25584414
- PTK2B (protein tyrosine kinase 2 beta): ExTRI2; PMID 28849037
- RORA (RAR related orphan receptor A): ExTRI2; PMID 21305677, 19088203
- RSAD2 (radical S-adenosyl methionine domain containing 2): ExTRI2; PMID 23804715
- SCML4 (Scm polycomb group protein like 4): ExTRI2 (2 up, 0 down); PMID 37828860, 37610617
- SOX2 (SRY-box transcription factor 2): ExTRI2; PMID 30556855
- SOX2-OT (SOX2 overlapping transcript): ExTRI2 (3 up, 0 down); PMID 30556855, 33294436
- SOX9 (SRY-box transcription factor 9): ExTRI2 (2 up, 0 down); PMID 33981480
- SPI1 (Spi-1 proto-oncogene): ExTRI2; PMID 10714679
- SPIB (Spi-B transcription factor): ExTRI2; PMID 26932576
- SRF (serum response factor): ExTRI2 (3 up, 0 down); PMID 24510125
- SUB1 (SUB1 regulator of transcription): ExTRI2; PMID 33357426
- TBX21 (T-box transcription factor 21): ExTRI2 (5 up, 0 down); PMID 24211184, 32892353, 23980171, 27762344, 26714260, 24584090
- TERT (telomerase reverse transcriptase): ExTRI2, NTNU Curated (5 up, 0 down); PMID 19047367
- TEX41 (testis expressed 41): ExTRI2; PMID 34915882
- TGFB1 (transforming growth factor beta 1): ExTRI2; PMID 34555644
- TIPE2 (TNF alpha induced protein 8 like 2): ExTRI2; PMID 26781452
- TNFRSF1B (TNF receptor superfamily member 1B): ExTRI2; PMID 34136184
- TNFRSF8 (TNF receptor superfamily member 8): ExTRI2; PMID 25833963, 30962205
- TP73 (tumor protein p73): ExTRI2; PMID 37162520
- TYR (tyrosinase): ExTRI2 (3 up, 0 down); PMID 29886459, 24267888, 28755520
- UCP1 (uncoupling protein 1): ExTRI2; PMID 24995979
- WNT4 (Wnt family member 4): ExTRI2; PMID 25584414
- XBP1 (X-box binding protein 1): ExTRI2 (2 up, 0 down); PMID 36917008, 16767092
- ZBTB20 (zinc finger and BTB domain containing 20): ExTRI2, NTNU Curated (3 up, 0 down); PMID 24711583

Repressed targets (69):
- AHR (aryl hydrocarbon receptor): ExTRI2; PMID 36369368
- AKT1 (AKT serine/threonine kinase 1): ExTRI2 (1 up, 2 down); PMID 28849037, 23897826, 33623139
- ARG1 (arginase 1): ExTRI2; PMID 38073479, 30988114
- BAX (BCL2 associated X, apoptosis regulator): ExTRI2 (1 up, 1 down); PMID 21114485, 33017467
- BCL2L11 (BCL2 like 11): ExTRI2 (0 up, 4 down); PMID 33149265, 35837408, 36121114, 28494239
- BCL6 (BCL6 transcription repressor): ExTRI2, TRRUST (1 up, 15 down); PMID 17785200, 38164749, 29154209, 17785208, 29397940, 33468159, 28498098, 28738086 and 2 more
- BGLAP (bone gamma-carboxyglutamate protein): ExTRI2; PMID 35397366
- BIRC2 (baculoviral IAP repeat containing 2): ExTRI2 (0 up, 2 down); PMID 35553628
- BIRC3 (baculoviral IAP repeat containing 3): ExTRI2 (1 up, 3 down); PMID 31972002, 35553628
- BMF (Bcl2 modifying factor): ExTRI2 (0 up, 2 down); PMID 33149265, 36121114
- CCL2 (C-C motif chemokine ligand 2): ExTRI2; PMID 20601597
- CCNB1 (cyclin B1): ExTRI2, NTNU Curated (1 up, 5 down); PMID 12360402, 23658517, 38073479
- CCR6 (C-C motif chemokine receptor 6): ExTRI2; PMID 28580944
- CD27 (CD27 molecule): ExTRI2; PMID 37287982
- CD274 (CD274 molecule): ExTRI2 (2 up, 1 down); PMID 31151983, 28755520, 34728538, 33744468
- CD68 (CD68 molecule): ExTRI2, TRRUST, TFactS, SIGNOR, GEREDB, DoRothEA_A (0 up, 8 down); PMID 12676954
- CDKN2A (cyclin dependent kinase inhibitor 2A): ExTRI2 (0 up, 2 down); PMID 24344258
- CRBN (cereblon): ExTRI2; PMID 23252516
- CXADRP1 (CXADR pseudogene 1): ExTRI2; PMID 34330783
- CXCL3 (C-X-C motif chemokine ligand 3): ExTRI2; PMID 20601597
- CXCR5 (C-X-C motif chemokine receptor 5): ExTRI2; PMID 12524387
- DNMT1 (DNA methyltransferase 1): GEREDB; PMID 19769942
- DUSP22 (dual specificity phosphatase 22): ExTRI2; PMID 34699105
- EBF1 (EBF transcription factor 1): ExTRI2; PMID 29669755
- EOMES (eomesodermin): ExTRI2 (0 up, 2 down); PMID 23011795, 24835398, 27425607, 26714260
- FOXP3 (forkhead box P3): ExTRI2 (0 up, 5 down); PMID 36090981, 38195465, 17676043, 19088203
- GFI1 (growth factor independent 1 transcriptional repressor): ExTRI2; PMID 12502720
- GZMB (granzyme B): ExTRI2; PMID 24584090
- IFNA1 (interferon alpha 1): ExTRI2, GEREDB; PMID 11533227, 34823176, 30666255
- IKZF2 (IKAROS family zinc finger 2): ExTRI2 (0 up, 5 down); PMID 29221730, 34588805, 34981715, 33994382
- IL12B (interleukin 12B): ExTRI2, CytReg (1 up, 2 down); PMID 12876285, 28893954, 21742731
- IL22 (interleukin 22): ExTRI2 (1 up, 1 down); PMID 22961652, 22464170
- IL23A (interleukin 23 subunit alpha): ExTRI2, CytReg (1 up, 1 down); PMID 22983707, 28869081
- IL7 (interleukin 7): CytReg (0 up, 2 down); PMID 22698399
- INPP5D (inositol polyphosphate-5-phosphatase D): NTNU Curated; PMID 21680528
- IRF1 (interferon regulatory factor 1): ExTRI2 (1 up, 1 down); PMID 34728538
- IRF3 (interferon regulatory factor 3): ExTRI2, TRRUST (0 up, 2 down); PMID 19955181
- IRF5 (interferon regulatory factor 5): ExTRI2, NTNU Curated (0 up, 9 down); PMID 21454650, 17609264, 31892541
- IRF7 (interferon regulatory factor 7): ExTRI2 (0 up, 2 down); PMID 28368411
- IRF8 (interferon regulatory factor 8): ExTRI2; PMID 23658517
- MICA (MHC class I polypeptide-related sequence A): ExTRI2 (1 up, 3 down); PMID 34482362, 26269456, 27903272
- MMP9 (matrix metallopeptidase 9): ExTRI2; PMID 30586599
- MPO (myeloperoxidase): ExTRI2; PMID 35383125
- MSTN (myostatin): ExTRI2 (0 up, 3 down); PMID 33034787, 30078553
- NFATC1 (nuclear factor of activated T cells 1): ExTRI2 (2 up, 1 down); PMID 24039733, 35544467, 35472072
- NFATC2 (nuclear factor of activated T cells 2): ExTRI2; PMID 35472072
- NOTCH2 (notch receptor 2): ExTRI2 (2 up, 2 down); PMID 24323359, 28849037, 27232759, 33981480
- PAX5 (paired box 5): ExTRI2 (1 up, 1 down); PMID 29358580, 26628372
- PCNA (proliferating cell nuclear antigen): ExTRI2; PMID 15684621
- PDCD1 (programmed cell death 1): ExTRI2 (0 up, 3 down); PMID 34981715, 33994382
- PMAIP1 (phorbol-12-myristate-13-acetate-induced protein 1): ExTRI2, NTNU Curated (0 up, 4 down); PMID 21816905, 29316737
- PRDM2 (PR/SET domain 2): ExTRI2; PMID 33623139
- PVR (PVR cell adhesion molecule): ExTRI2; PMID 26269456
- RAD51 (RAD51 recombinase): ExTRI2; PMID 15684621
- RPA1 (replication protein A1): ExTRI2; PMID 15684621
- RUNX2 (RUNX family transcription factor 2): ExTRI2; PMID 30264035, 35397366
- RUNX3 (RUNX family transcription factor 3): ExTRI2, NTNU Curated (0 up, 3 down); PMID 21061442
- SPP1 (secreted phosphoprotein 1): ExTRI2; PMID 35397366
- STAT3 (signal transducer and activator of transcription 3): ExTRI2; PMID 35884913
- STAT6 (signal transducer and activator of transcription 6): ExTRI2; PMID 12502720
- SYK (spleen associated tyrosine kinase): ExTRI2; PMID 33623139
- TCF7 (transcription factor 7): ExTRI2; PMID 24835398, 32892353
- TLR4 (toll like receptor 4): ExTRI2, NTNU Curated (0 up, 2 down); PMID 16093364, 37341064
- TNF (tumor necrosis factor): ExTRI2, CytReg (3 up, 3 down); PMID 22698399, 26095713, 20601597, 23835343, 36150222, 19693649
- TNFSF10 (TNF superfamily member 10): ExTRI2, CytReg, NTNU Curated (1 up, 3 down); PMID 22698399, 16172134
- TNFSF13B (TNF superfamily member 13b): ExTRI2 (0 up, 2 down); PMID 26590315
- TRIM21 (tripartite motif containing 21): ExTRI2, NTNU Curated (0 up, 3 down); PMID 23975864
- UNG (uracil DNA glycosylase): ExTRI2; PMID 15684621
- XRCC1 (X-ray repair cross complementing 1): ExTRI2; PMID 15684621

Targets with no sign in the literature, given a positive sign by the database's default rules (46):
- MS4A1 (membrane spanning 4-domains A1): ExTRI2, TRRUST; PMID 19769942
- MAS1 (MAS1 proto-oncogene, G protein-coupled receptor): ExTRI2; PMID 38073479
- IFI27 (interferon alpha inducible protein 27): ExTRI2; PMID 25207815
- SULT2A1 (sulfotransferase family 2A member 1): ExTRI2; PMID 25599561
- GALR3 (galanin receptor 3): ExTRI2; PMID 38073479
- IL1RN (interleukin 1 receptor antagonist): ExTRI2; PMID 20580461
- S100A8 (S100 calcium binding protein A8): ExTRI2; PMID 38073479
- CAPNS2 (calpain small subunit 2): ExTRI2; PMID 38073479
- GPR151 (G protein-coupled receptor 151): ExTRI2; PMID 38073479
- BACH2 (BACH transcriptional regulator 2): ExTRI2; PMID 38170159
- NEDD4 (NEDD4 E3 ubiquitin protein ligase): ExTRI2; PMID 27232759
- CCR4 (C-C motif chemokine receptor 4): ExTRI2; PMID 31972002
- BRAF (B-Raf proto-oncogene, serine/threonine kinase): ExTRI2; PMID 29753029
- RPL36 (ribosomal protein L36): ExTRI2; PMID 26185457
- NPPB (natriuretic peptide B): ExTRI2; PMID 38073479
- MAPK1 (mitogen-activated protein kinase 1): ExTRI2; PMID 36150222
- LIPE (lipase E, hormone sensitive type): ExTRI2; PMID 21356515
- GBP1 (guanylate binding protein 1): ExTRI2; PMID 25207815
- BCL2 (BCL2 apoptosis regulator): ExTRI2; PMID 36150222
- PTGS2 (prostaglandin-endoperoxide synthase 2): ExTRI2; PMID 38073479
- L1CAM (L1 cell adhesion molecule): ExTRI2; PMID 35003395
- CD40 (CD40 molecule): ExTRI2; PMID 38073479
- NRN1 (neuritin 1): ExTRI2; PMID 37516921
- ARHGAP18 (Rho GTPase activating protein 18): ExTRI2; PMID 25207815
- NRAS (NRAS proto-oncogene, GTPase): ExTRI2; PMID 29753029
- ANKRD1 (ankyrin repeat domain 1): ExTRI2; PMID 38073479
- AIM2 (absent in melanoma 2): ExTRI2; PMID 37867943
- PROCR (protein C receptor): ExTRI2; PMID 27670590
- BATF (basic leucine zipper ATF-like transcription factor): ExTRI2; PMID 25207815
- RPL22 (ribosomal protein L22): ExTRI2; PMID 26185457
- CCL11 (C-C motif chemokine ligand 11): ExTRI2; PMID 38073479
- FSTL1 (follistatin like 1): ExTRI2; PMID 37770480
- PIM2 (Pim-2 proto-oncogene, serine/threonine kinase): ExTRI2; PMID 36129197, 25207815
- NOS2 (nitric oxide synthase 2): ExTRI2; PMID 38073479
- PPARG (peroxisome proliferator activated receptor gamma): ExTRI2; PMID 25599561, 38073479
- MUL1 (mitochondrial E3 ubiquitin protein ligase 1): ExTRI2; PMID 27232759
- IFI44 (interferon induced protein 44): ExTRI2; PMID 25207815
- ACP5 (acid phosphatase 5, tartrate resistant): ExTRI2; PMID 11425859
- CAT (catalase): ExTRI2; PMID 36150222
- MIR3662 (microRNA 3662): ExTRI2; PMID 29684346
- IGHE (immunoglobulin heavy constant epsilon): ExTRI2; PMID 15694375
- MAPK3 (mitogen-activated protein kinase 3): ExTRI2; PMID 36150222
- RPLP2 (ribosomal protein lateral stalk subunit P2): ExTRI2; PMID 26185457
- GRPR (gastrin releasing peptide receptor): ExTRI2; PMID 38073479
- CYP1B1 (cytochrome P450 family 1 subfamily B member 1): ExTRI2; PMID 20580461
- HAS2 (hyaluronan synthase 2): ExTRI2; PMID 38073479
